(-)-medicarpin biosynthesis

Organisms with evidence: Cicer arietinum, Glycyrrhiza glabra, Medicago sativa
Source: PlantCyc 17.0

Identifier: PWY-2463
Pathway class: Isoflavonoid Phytoalexin Biosynthesis; Isoflavonoid Biosynthesis
Part of: superpathway of pterocarpan biosynthesis (via formononetin); superpathway of formononetin derivative biosynthesis
Linked pathways: (-)-medicarpin -> vestitol and sativan biosynthesis -> medicarpin conjugates interconversion; formononetin -> formononetin biosynthesis
Expected taxonomic range: Fabaceae
References: PMID 8071365, 7866024, 7805842, 7625843

Summary:
Pterocarpan phytoalexins are antimicrobial compounds in leguminous plants formed upon pathogenic attacks and similar biotic stress-related events. Medicarpin is the main pterocarpan phytoalexin in alfalfa and occurs there exclusively in a (-)-(6aR,11aR)-configuration [PMID 8071365]. The biosynthetic route of medicarpin starts with formononetin, a 4'-methoxylated isoflavone, which is also the origin for the pterocarpans maackiain in chickpea and pisatin in pea. All pterocarpans are easily induced and show time- and tissue-specific expression patterns, tightly coordinated with the enzymes involved in early and pterocarpan specific pathway steps [PMID 7866024]. Frequently, malonate glucosides of pterocarpans are accumulated constitutively in below-ground organs of legumes, indicating that under certain physiological circumstances a metabolic link between isoflavone conjugation reactions and pterocarpan synthesis exists. The question of how the final stereochemistry is applied to the various pterocarpans is still under discussion. In leguminous plants pterocarpans have been found with different stereochemical orientation. Chick pea and alfalfa accumulate only (-)- or (6aR,11aR)-pterocarpans, whereas peanuts accumulate pterocarpans of the opposite stereochemistry (+)- (6aS, 11aS). There are even legumes known (scholar tree - Sophora japonica ), who can build up an racemic mixture of both (-)- and (+)-pterocarpans. The stereochemistry of this phytoalexins can be crucial since it has been found that pathogens cannot break down the opposite enantiomer of the pterocarpans usually found in their target plants. There are two possibilities to introduce stereo-specificity to pterocarpans, one is that the reduction of the first chiral center (6a), catalyzed by the isoflavanone reductase, determines the final stereochemistry of the pterocarpans. It has been argued that once this center is fixed the second chiral center (11a) cannot invert the stereochemistry which would cause undue ring strain [PMID 7805842]. This would require isoflavone reductase(s) catalyzing two different stereospecific reactions. The other possibility is that the stereochemistry alters after the first reduction. So far, there has been no specific (-)- or (+)-isoflavone reductase identified in plants. The isoflavones isolated to date possess only one configuration, which is the (-)- or (6aR,11aR). It is not clear yet how this configuration is converted into the opposite form such as in plants like pea and peanut, where the (+)-pterocarpans accumulate. It has been suggested that a special epimerase exists in this plants, which carries out the epimerization on the stage of either the isoflavanones or pterocarpanes. However the existence of such an enzyme remains to be shown [PMID 7625843] [PMID 8071365] [PMID 7805842].

Reaction steps:
1. formononetin + a reduced [NADPH-hemoprotein reductase] + dioxygen => 2-hydroxyformononetin + an oxidized [NADPH-hemoprotein reductase] + H2O (EC 1.14.14.89; ISOFLAVONE-2-HYDROXYLASE-RXN)
   enzyme: isoflavone 2'-hydroxylase [Medicago truncatula], encoded by CYP81E7; located in perinuclear space, endoplasmic reticulum
   enzyme: 4'-methoxyisoflavone 2'-hydroxylase [Zea mays], gene not recorded (protein Zm00001d034095_P001)
   enzyme: isoflavone 2'-hydroxylase [Cicer arietinum], encoded by CYP81E3
   enzyme: isoflavone 2'-hydroxylase [Glycyrrhiza glabra], encoded by CYP81E1
2. 2-hydroxyformononetin + NADPH + H+ <=> (3R)-vestitone + NADP+ (EC 1.3.1.45; RXN-3562)
   enzyme: isoflavone reductase [Medicago sativa], encoded by pIFRalf1
   enzyme: isoflavone reductase [Cicer arietinum], gene not recorded
3. (3R)-vestitone + NADPH + H+ => (3R,4R)-7,2'-dihydroxy-4'-methoxyisoflavanol + NADP+ (EC 1.1.1.348; RXN-3601)
   enzyme: vestitone reductase [Medicago sativa], encoded by pVR1; inhibited by (3R)-vestitone
   enzyme: pterocarpan synthase [Cicer arietinum], gene not recorded
4. (3R,4R)-7,2'-dihydroxy-4'-methoxyisoflavanol => (-)-medicarpin + H2O (EC 4.2.1.139; RXN-3602)
   enzyme: DMI dehydratase [Medicago sativa], gene not recorded

Genes (5): CYP81E7, CYP81E3, CYP81E1, pIFRalf1, pVR1
